Curated chemical-gene interactions, Comparative Toxicogenomics Database
Organism: Homo sapiens

The compound results in increased phosphorylation of protein:
- ATM, CDC25C, CHEK1, CHEK2, H2AX (PMID 27444805)

The compound results in decreased activity of protein:
- CA1, CA2 (PMID 28445001)
- PDE5A (PMID 15769121)

The compound results in increased expression of protein:
- CCNB1, CDKN1A, CDKN1B (PMID 27444805)

The compound results in decreased expression of protein:
- SNCA (PMID 29976995)

Interactions in context:
- the compound promotes the reaction [CDK1 protein binds to CCNB1 protein] (PMID 27444805)
- the compound results in decreased expression of and results in increased phosphorylation of CDC25C protein (PMID 27444805)
- the compound results in increased expression of and results in increased phosphorylation of CDK1 protein (PMID 27444805)

Effects on cell and tissue processes:
- the compound inhibits the reaction [Hydrogen Peroxide results in increased positive regulation of cell death], in Aorta, Endothelial Cells, Cells, Cultured (PMID 31935365)
- the compound results in increased regulation of cell cycle, in Blood, Cell Line, Tumor (PMID 27444805)
- [epigallocatechin gallate affects regulation of cellular metabolic process] which results in decreased abundance of the compound, in HT29 Cells (PMID 32512070)

Compound: Anthocyanins (MeSH D000872)
